LL-2,6-Diaminopimelate (cpd00504) in ModelSEED biochemistry

formula C7H14N2O4, charge 0, mass 190.0; SMILES [NH3+][C@@H](CCC[C@H]([NH3+])C(=O)[O-])C(=O)[O-]; InChIKey GMKMEZVLHJARHF-WHFBIAKZSA-N

Synonyms: (2S,6S)-2,6-diaminoheptanedioate; (2S,6S)-2,6-diammonioheptanedioate; (2S,6S)-2,6-diazaniumylheptanedioate; (S,S)-2,6-diaminopimelic acid dizwitterion; L,L-2,6-diaminoheptanedioate; L,L-2,6-diaminopimelate; L,L-2,6-diaminopimelic acid dizwitterion; L,L-A2pm

KEGG C00666; MetaCyc LL-DIAMINOPIMELATE; ChEBI 57609; BiGG 26dap_LL

Formed in:
- H2O + N-acetyl-LL-2,6-diaminopimelate <=> Acetate + LL-2,6-Diaminopimelate (rxn01972, EC 3.5.1.47)
- H2O + N-Succinyl-L-2,6-diaminopimelate <=> Succinate + LL-2,6-Diaminopimelate (rxn01973, EC 3.5.1.18)
- L-Glutamate + tetrahydrodipicolinate => 2-Oxoglutarate + LL-2,6-Diaminopimelate (rxn30924)
Consumed in:
- LL-2,6-Diaminopimelate <=> meso-2,6-Diaminopimelate (rxn01974, EC 5.1.1.7)
- 2-Oxoglutarate + LL-2,6-Diaminopimelate => H2O + L-Glutamate + H+ + tetrahydrodipicolinate (rxn07441, EC 2.6.1.83)